EC 3.5.2.6: beta-lactamase (BRENDA) (part 28 of 44)
Reaction: A beta-lactam + H2O = a substituted beta-amino acid

kcat (continued):
- 11 s-1 for 3-[2-(2-aminothiazol-4-yl)2-(Z)-methoxyiminoacetylglycyl]oxybenzoic acid (pH 7.5, 25°C, strain GCI); Enterobacter cloacae [Kumar 2004]
- 11 s-1 for ampicillin (in 100 mM MES (pH 6.4)); Mycobacterium tuberculosis [Hugonnet 2007]
- 11 s-1 for benzylpenicillin (30°C, pH not specified in the publication); Acinetobacter bereziniae [Bonnin 2012]
- 11 s-1 for cefuroxime (pH 7.2, 37°C, recombinant enzyme); Aliivibrio salmonicida [Kristiansen 2015]
- 11 s-1 for cephalothin (GC1 beta-lactamase); Enterobacter cloacae [Kumar 2004]
- 11 s-1 for clavulanic acid; Stenotrophomonas maltophilia [Crowder 1998]
- 11 s-1 for nitrocefin (lactamase 1Co-L1, 0.9 Co(2+), 0.10 Zn(2+)); Stenotrophomonas maltophilia [Hu 2008c]
- 11 s-1 for piperacillin (pH 7.0, 30°C); Klebsiella pneumoniae [Lee 2011]
- 11.5 s-1 for piperacillin (in 100 mM MES (pH 6.4)); Mycobacterium tuberculosis [Hugonnet 2007]
- 11.9 s-1 for Oxacillin (pH 8.0, 30°C, recombinant wild-type enzyme); Mycolicibacterium smegmatis [Bansal 2017]
- 110 s-1 for benzylpenicillin (30°C, pH 7.0); Pseudomonas aeruginosa [Girlich 2004]
- 110 s-1 for cefcapene (in 50 mM phosphate buffer (pH 7.0), at 30°C); Escherichia coli [Ishii 2007]
- 110 s-1 for penicillin G; Bacteroides fragilis [Toney 1997]
- 1100 s-1 for meropenem; Aeromonas sobria [Walsh 1996]
- 111.3 s-1 for nitrocefin (in 100 mM MES (pH 6.4)); Mycobacterium tuberculosis [Hugonnet 2007]
- 112 s-1 for cephaloridine (mutant AmpC-B2-S287N); Escherichia coli [Mammeri 2009]
- 113 s-1 for benzylpenicillin; Pseudomonas aeruginosa [Marchiaro 2007]
- 113 s-1 for cephalothin (pH 7.5, 25°C, recombinant His-tagged wild-type enzyme); Klebsiella pneumoniae [Kumar 2018]
- 113 s-1 for Oxacillin (at 25°C in 100 mM sodium phosphate (pH 7.0)); Brachyspira pilosicoli [Meziane-Cherif 2008]
- 115 s-1 for cephalexin (30°C, pH 7.0, plasmid-encoded, pBC3e, beta-lactamase CMY-1); Escherichia coli [Bauvois 2005]
- 115 s-1 for cephaloridine (at 30°C in 100 mM sodium phosphate (pH 7)); Alkalihalobacillus clausii [Girlich 2007]
- 115 s-1 for nitrocefin; Escherichia coli [Lin 1998]
- 115 s-1 for ticarcillin; Serratia fonticola [Peduzzi 1997]
- 1160 s-1 for benzylpenicillin (pH 7.0, 22°C, wild-type enzyme); plasmid pQE32Chl17 [De Wals 2009]
- 1170 s-1 for ampicillin (pH 7.0, 30°C, wild-type enzyme); Pseudomonas aeruginosa [Lim 2001]
- 1178 s-1 for cefoxitin; Citrobacter freundii [Sekiguchi 2008]
- 118 s-1 for cefazolin (pH 7.0, 22°C, mutant enzyme G240H); plasmid pQE32Chl17 [De Wals 2009]
- 118 s-1 for ceftazidime; Citrobacter freundii [Sekiguchi 2008]
- 118 s-1 for cephalothin; Pseudomonas putida [Docquier 2003]
- 118 s-1 for penicillin G (lactamase CoCo-L1, 25°C, pH 7.0); Escherichia coli [Hu 2009a]
- 1180 s-1 for (6R,7R)-3-[(acetyloxy)methyl]-7-(formylamino)-8-oxo-5-thia-1-azabicyclo[4.2.0]oct-2-ene-2-carboxylate (pH and temperature not specified in the publication); Enterobacter cloacae [Ganta 2009]
- 1180 s-1 for cefalotin (R276W mutant, 25°C); Escherichia coli [Perez-Llarena 2008]
- 119 s-1 for cefepime; Pseudomonas aeruginosa [Juan 2008]
- 119 s-1 for cefepime (VIM-1); Pseudomonas aeruginosa [Juan 2008]
- 1190 s-1 for cefalotin (CTX-M-1 wild type, 25°C); Escherichia coli [Perez-Llarena 2008]
- 12 s-1 for ampicillin (beta-lactamases CTX-M-26); Klebsiella pneumoniae [Munday 2004]
- 12 s-1 for cefepime (pH 7.5, 37°C); Pseudomonas aeruginosa [Santella 2011]
- 12 s-1 for ceftazidime; Pseudomonas putida [Koh 2008]
- 12 s-1 for ceftazidime (enzyme diluted in HEPES buffer containing 50 microM ZnCl2 supplemented with bovine serum albumin); Pseudomonas putida [Koh 2008]
- 12 s-1 for ceftazidime (wild-type enzyme); Providencia stuartii [Caporale 2004]
- 12 s-1 for Imipenem (lactamase ZnCo-L1, 25°C, pH 7.0); Escherichia coli [Hu 2009a]
- 12 s-1 for meropenem; Enterobacter cloacae [Mariotte-Boyer 1996]
- 12.03 s-1 for Bocillin-FL (pH 8.0, 30°C, recombinant enzyme E193A); Mycolicibacterium smegmatis [Bansal 2017]
- 12.1 s-1 for cephalothin; Mycobacterium tuberculosis [Wang 2006]
- 12.1 s-1 for cephalothin (at 30°C); Mycobacterium tuberculosis [Wang 2006]
- 12.3 s-1 for penicillin G (mutant R61H/E64H/43H, 25°C, pH not specified in the publication); Escherichia coli [Mathieu 2010]
- 120 s-1 for benzylpenicillin (wild-type, 25°C, pH 7, in presence of 50 mM sodium bicarbonate); plasmid pGEM-T-easy [Baurin 2009]
- 120 s-1 for cefotaxime (R276H mutant, 25°C); Escherichia coli [Perez-Llarena 2008]
- 120 s-1 for cefotaxime (beta-lactamases CTX-M-26); Klebsiella pneumoniae [Munday 2004]
- 120 s-1 for cefuroxime (pH 7.0, 25°C); Pseudomonas aeruginosa [Lassaux 2011]
- 120 s-1 for cephaloridin (30°C, pH 7.0); Yersinia ruckeri [Mammeri 2006]
- 120 s-1 for Cloxacillin (wild-type, 25°C, pH 7, in presence of 50 mM sodium bicarbonate); plasmid pGEM-T-easy [Baurin 2009]
- 120 s-1 for Imipenem (30°C, pH 7.5); Janthinobacterium lividum [Docquier 2004]
- 120 s-1 for Imipenem (pH 7.5, 37°C); Pseudomonas aeruginosa [Santella 2011]
- 1200 s-1 for carbenicillin; Pseudomonas aeruginosa [Samuelsen 2008b]
- 1200 s-1 for carbenicillin (pH 7.0, 30°C, wild-type enzyme); Pseudomonas aeruginosa [Lim 2001]
- 1200 s-1 for Imipenem (30°C, pH 6.5, wild-type enzyme); Aeromonas hydrophila [Garau 2005]
- 1200 s-1 for Imipenem (wild-type, 30°C, pH 6.5); Aeromonas hydrophila [Bebrone 2008]
- 121 s-1 for ticarcillin; Escherichia coli [Brun 1994]
- 123.3 s-1 for Imipenem (wild-type enzyme); Serratia marcescens [Yamaguchi 2005]
- 1240 s-1 for nitrocefin (at 30°C in 50 mM sodium phosphate buffer (pH 7.0)); Serratia marcescens [Michaux 2008]
- 125 s-1 for 3-([N-(phenylacetyl)glycyl]oxy)benzoic acid (pH 7.5, 25°C, strain P99); Enterobacter cloacae [Kumar 2004]
- 125 s-1 for cephalotin (pH 7.0, 30°C); Escherichia coli [Lejeune 2008]
- 127 s-1 for cephaloridine (mutant enzyme K104E); Providencia stuartii [Caporale 2004]
- 127 s-1 for Imipenem (pH 7.2, 25°C, recombinant enzyme); Escherichia coli [Makena 2015]
- 1280 s-1 for Imipenem (V67D mutant, 30°C, pH 6.5); Aeromonas hydrophila [Bebrone 2008]
- 129 s-1 for nitrocefin; Pseudomonas aeruginosa [Marchiaro 2007]
- 129 s-1 for penicillin G (wild-type, 25°C, pH not specified in the publication); Escherichia coli [Mathieu 2010]
- 1290 s-1 for cefalotin (R276N mutant, 25°C); Escherichia coli [Perez-Llarena 2008]
- 13 s-1 for ampicillin (D66A mutant, pH 7.4, room temperature); Escherichia coli [Leonard 2008]
- 13 s-1 for benzylpenicillin (30°C, pH 7.0, plasmid-encoded, pBC3e, beta-lactamase CMY-1); Escherichia coli [Bauvois 2005]
- 13 s-1 for ceftriaxone; Pectobacterium carotovorum [Stoczko 2008]
- 13 s-1 for cephalexin (pH and temperature not specified in the publication, wild-type enzyme); plasmid pBG66 [Brown 2009]
- 13 s-1 for cephaloridine (wild-type enzyme); Burkholderia pseudomallei [Keith 2005]
- 13 s-1 for Imipenem (lactamase ZnZn-L1, 25°C, pH 7.0); Escherichia coli [Hu 2009a]
- 13 s-1 for meropenem (pH 7.2, 37°C, recombinant enzyme); Aliivibrio salmonicida [Kristiansen 2015]
- 13.7 s-1 for nitrocefin (beta-lactamase C); Staphylococcus aureus [Zygmunt 1992]
- 130 s-1 for benzylpenicillin (30°C, pH 7.0); Burkholderia cenocepacia [Poirel 2009]
- 130 s-1 for biapenem (above, T157A mutant, 30°C, pH 6.5); Aeromonas hydrophila [Bebrone 2008]
- 130 s-1 for Oxacillin (pH 7.0, 30°C); Klebsiella pneumoniae [Docquier 2009]
- 1300 s-1 for cefaloridine (in 50 mM phosphate buffer (pH 7.0), at 30°C); Escherichia coli [Ishii 2007]
- 1300 s-1 for cefazolin (at 30°C in 50 mM sodium phosphate buffer (pH 7.0)); Serratia marcescens [Michaux 2008]
- 1300 s-1 for nitrocefin (wild-type, 25°C, pH 7, in presence of 1.1 mM sodium bicarbonate); plasmid pGEM-T-easy [Baurin 2009]
- 133 s-1 for ampicillin (beta-lactamase D); Staphylococcus aureus [Zygmunt 1992]
- 134 s-1 for biapenem (wild-type enzyme, pH 7.0, 25°C); Stenotrophomonas maltophilia [Garrity 2004]
- 135 s-1 for benzylpenicillin; Staphylococcus aureus [Guo 1999]
- 135 s-1 for nitrocefin (pH 7.5, 25°C); Serratia marcescens [Griffin 2011]
- 1350 s-1 for benzylpenicillin; Bacillus cereus [Guo 1999]
- 137 s-1 for nitrocefin (pH 7.4, 22°C, wild-type enzyme SHV-1); synthetic construct [Drawz 2009]
- 1375 s-1 for ampicillin (pH 7.2, 25°C, recombinant enzyme); Escherichia coli [Makena 2015]
- 14 s-1 for ampicillin; Enterobacter cloacae [Gacar 2005]
- 14 s-1 for benzylpenicillin (30°C, pH 7.0, plasmid-encoded, pBC2e, beta-lactamase MIR-1); Escherichia coli [Bauvois 2005]
- 14 s-1 for benzylpenicillin (30°C, pH 7.0, plasmid-encoded, pBC4e, beta-lactamase CMY-2); Escherichia coli [Bauvois 2005]
- 14 s-1 for cefaclor (lactamase CoCo-L1, 25°C, pH 7.0); Escherichia coli [Hu 2009a]
- 14 s-1 for cefoxitin (pH 7.2, 25°C, recombinant enzyme); Escherichia coli [Makena 2015]
- 14 s-1 for ceftazidime; Pseudomonas aeruginosa [Marchiaro 2007]
- 14 s-1 for cephaloridine; Elizabethkingia meningoseptica [Rossolini 1998]
- 14 s-1 for cephalothin (30°C, pH 7.0); Morganella morganii subsp. morganii [Power 2006]
- 14 s-1 for cephalothin (in 20 mM phosphate buffer, (pH 7.0) at 30°C); Morganella morganii subsp. morganii [Power 2006]
- 14 s-1 for cephalothin (pH 7.4, 22°C, wild-type enzyme SHV-1); synthetic construct [Drawz 2009]
- 14 s-1 for moxalactam (25°C, pH 7.0); Pseudomonas aeruginosa [Castanheira 2004]
- 14.61 s-1 for piperacillin (in 30 mM sodium cacodylate buffer (pH 6.5) plus 0.05 mM ZnSO4); Chryseobacterium indologenes [Perilli 2006]
- 140 s-1 for cefotaxime; Stenotrophomonas maltophilia [Crowder 1998]
- 140 s-1 for cefotaxime (CTX-M-1 wild type, 25°C); Escherichia coli [Perez-Llarena 2008]
- 140 s-1 for ceftazidime; Bacteroides fragilis [Toney 1997]
- 140 s-1 for cefuroxime (30°C, pH 7.5); Janthinobacterium lividum [Docquier 2004]
- 140 s-1 for cephalothin (30°C, pH 7.0); Morganella morganii subsp. morganii [Power 2006]
- 140 s-1 for cephalothin (in 20 mM phosphate buffer, (pH 7.0) at 30°C); Morganella morganii subsp. morganii [Power 2006]
- 140 s-1 for Imipenem (wild type enzyme, at pH 8.0); Aeromonas hydrophila [Horsfall 2007]
- 140 s-1 for piperacillin; Pseudomonas aeruginosa [Samuelsen 2008b]
- 1400 s-1 for benzylpenicillin (pH 7.0, 30°C); Escherichia coli [Lejeune 2008]
- 1400 s-1 for cefotaxime (in 50 mM phosphate buffer (pH 7.0), at 30°C); Escherichia coli [Ishii 2007]
- 1407 s-1 for nitrocefin (at 30°C in 50mM sodium phosphate buffer (pH 7.0)); Psychrobacter immobilis [Michaux 2008]
- 1410 s-1 for nitrocefin; Psychrobacter immobilis [Feller 1997]
- 142 s-1 for cefotaxime (pH 7.4, 22°C, wild-type enzyme); plasmid pBC [Papp-Wallace 2010]
- 142 s-1 for meropenem (pH 7.2, 25°C, recombinant enzyme); Escherichia coli [Makena 2015]
- 145 s-1 for Methicillin; Bacillus cereus [Guo 1999]
- 146 s-1 for ampicillin (mutant enzyme S164R); Providencia stuartii [Caporale 2004]
- 146 s-1 for cephalothin (pH and temperature not specified in the publication, wild-type enzyme); plasmid pBG66 [Brown 2009]
- 15 s-1 for ampicillin (pH 7.5, 25°C, recombinant His-tagged mutant E162A); Klebsiella pneumoniae [Kumar 2018]
- 15 s-1 for biapenem (pH 7.0, 25°C); Pseudomonas aeruginosa [Lassaux 2011]
- 15 s-1 for cefepime; Pseudomonas putida [Docquier 2003]
- 15 s-1 for cefprozil; Stenotrophomonas maltophilia [Crowder 1998]
- 15 s-1 for ceftazidime (pH 7.0, 30°C); Klebsiella pneumoniae [Lee 2011]
- 15 s-1 for ceftazidime (pH 7.2, 25°C, recombinant enzyme); Escherichia coli [Makena 2015]
- 15 s-1 for cefuroxime (at 30°C in 100 mM sodium phosphate (pH 7)); Alkalihalobacillus clausii [Girlich 2007]
- 15 s-1 for cephaloridine (wild-type enzyme); Providencia stuartii [Caporale 2004]
- 15 s-1 for Imipenem; Citrobacter freundii [Sekiguchi 2008]
- 15 s-1 for Imipenem (mutant D120N, pH 7.0, 25°C); Stenotrophomonas maltophilia [Garrity 2004]
- 15 s-1 for nitrocefin (pH 7.2, 25°C, recombinant enzyme); Escherichia coli [Makena 2015]
- 15 s-1 for ticarcillin (30°C, pH 7.0); Burkholderia cenocepacia [Poirel 2009]
- 15.2 s-1 for amoxicillin (30°C, pH not specified in the publication); Acinetobacter bereziniae [Bonnin 2012]
- 150 s-1 for aztreonam (mutant enzyme S164R); Providencia stuartii [Caporale 2004]
- 150 s-1 for cefoxitin; Bacteroides fragilis [Toney 1997]
- 150 s-1 for cephalothin (30°C, pH 7.0); Pseudomonas aeruginosa [Poirel 2005a]
- 1500 s-1 for nitrocefin; Pseudomonas aeruginosa [Samuelsen 2008b]
- 151 s-1 for nitrocefin (enzyme 1, BRO-1); Moraxella catarrhalis [Eliasson 1992]
- 153 s-1 for cephalotin; Escherichia coli [Alba 2005]
- 155 s-1 for ampicillin (at 25°C in 50 mM sodium phosphate (pH 7.0)); Serratia fonticola [Fonseca 2007]
- 155 s-1 for cephaloridine (30°C, pH 7.0, plasmid-encoded, pBC3e, beta-lactamase CMY-1); Escherichia coli [Bauvois 2005]
- 156 s-1 for penicillin G (beta-lactamase B); Staphylococcus aureus [Zygmunt 1992]
- 157 s-1 for meropenem (wild-type enzyme, pH 7.0, 25°C); Stenotrophomonas maltophilia [Garrity 2004]
- 1570 s-1 for penicillin G; Escherichia coli [Vakulenko 1999]
- 16 s-1 for cefaclor (lactamase ZnFe-L1, 25°C, pH 7.0); Escherichia coli [Hu 2009a]
- 16 s-1 for ceftazidime (pH 7.2, 25°C, recombinant enzyme); Escherichia coli [Makena 2015]
- 16 s-1 for cefuroxime; Pseudomonas aeruginosa [Samuelsen 2008b]
- 16 s-1 for cephalexin (pH and temperature not specified in the publication, mutant enzyme N170G); plasmid pBG66 [Brown 2009]
- 16 s-1 for cephaloridine (pH and temperature not specified in the publication); Acinetobacter sp. [Drawz 2010]
- 16 s-1 for cephaloridine (pH and temperature not specified in the publication, OXA-1 beta-lactamase); plasmid RGN238 [Drawz 2010]
- 16 s-1 for cephalothin (25°C, pH 7.0); Pseudomonas aeruginosa [Castanheira 2004]
- 16 s-1 for cephradine; Stenotrophomonas maltophilia [Crowder 1998]
- 16 s-1 for Imipenem (H196A mutant, 30°C, pH 6.5); Aeromonas hydrophila [Bebrone 2008]
- 16 s-1 for Imipenem (N116H/N220G mutant, 30°C, pH 6.5); Aeromonas hydrophila [Bebrone 2008]
- 16.5 s-1 for nitrocefin (beta-lactamase B); Staphylococcus aureus [Zygmunt 1992]
- 16.96 s-1 for carbenicillin (in 30 mM sodium cacodylate buffer (pH 6.5) plus 0.05 mM ZnSO4); Chryseobacterium indologenes [Perilli 2006]
- 160 s-1 for ampicillin (wild-type, 25°C, pH 7, in presence of 1.1 mM sodium bicarbonate); plasmid pGEM-T-easy [Baurin 2009]
- 160 s-1 for biapenem (30°C, pH 6.5, mutant enzyme N220G); Aeromonas hydrophila [Garau 2005]
- 160 s-1 for ceftazidime (above); Pectobacterium carotovorum [Stoczko 2008]
- 160 s-1 for cephalexin (pH 7.0, 30°C); Aeromonas enteropelogenes [De Luca 2010]
- 160 s-1 for cephalothin (30°C, pH 7.0, plasmid-encoded, pBC2e, beta-lactamase MIR-1); Escherichia coli [Bauvois 2005]
- 160 s-1 for cephalothin (30°C, pH 7.0, plasmid-encoded, pBC4e, beta-lactamase CMY-2); Escherichia coli [Bauvois 2005]
- 160 s-1 for Imipenem; Aeromonas sobria [Walsh 1996]
- 162 s-1 for aztreonam (at 25°C in 50 mM sodium phosphate (pH 7.0)); Serratia fonticola [Fonseca 2007]
- 166 s-1 for Imipenem (lactamase ZnNi-L1, 25°C, pH 7.0); Escherichia coli [Hu 2009a]
- 168 s-1 for Methicillin (enzyme 1, BRO-1); Moraxella catarrhalis [Eliasson 1992]
- 1680 s-1 for Imipenem (T157A mutant, 30°C, pH 6.5); Aeromonas hydrophila [Bebrone 2008]
- 17 s-1 for aztreonam (mutant enzyme P51L); Providencia stuartii [Caporale 2004]
- 17 s-1 for cefepime (25°C, pH 7.0); Pseudomonas aeruginosa [Castanheira 2004]
- 17 s-1 for Imipenem (pH 7.5, 30°C); Pseudomonas aeruginosa [Borgianni 2011]
- 17 s-1 for nitrocefin; Elizabethkingia meningoseptica [Rossolini 1998]
- 17.83 s-1 for cephalosporin C (in 100 mM MES (pH 6.4)); Mycobacterium tuberculosis [Hugonnet 2007]
- 170 s-1 for cefuroxime (30°C, pH 7.0); Burkholderia cenocepacia [Poirel 2009]
- 170 s-1 for doripenem (pH 7.2, 25°C, recombinant enzyme); Escherichia coli [Makena 2015]
- 1700 s-1 for nitrocefin (wild-type, 25°C, pH 7, in presence of 50 mM sodium bicarbonate); plasmid pGEM-T-easy [Baurin 2009]
- 171 s-1 for penicillin G (beta-lactamase A); Staphylococcus aureus [Zygmunt 1992]
- 176 s-1 for nitrocefin (mutant enzyme K104E); Providencia stuartii [Caporale 2004]
- 1770 s-1 for Imipenem (V67I mutant, 30°C, pH 6.5); Aeromonas hydrophila [Bebrone 2008]
- 18 s-1 for ampicillin; Pseudomonas putida [Docquier 2003]
- 18 s-1 for ampicillin (mutant enzyme W154H, 25°C, pH 7, in presence of 50 mM sodium bicarbonate); plasmid pGEM-T-easy [Baurin 2009]
- 18 s-1 for ampicillin (wild-type enzyme); Providencia stuartii [Caporale 2004]
- 18 s-1 for benzylpenicillin (at 30°C in 50mM sodium phosphate buffer (pH 7.0)); Enterobacter cloacae [Michaux 2008]
- 18 s-1 for cefalotin (pH 7.2, 25°C, recombinant enzyme); Escherichia coli [Makena 2015]
- 18 s-1 for cefoxitin (pH 7.2, 25°C, recombinant enzyme); Escherichia coli [Makena 2015]
- 18 s-1 for ceftazidime (25°C, pH 7.0); Pseudomonas aeruginosa [Castanheira 2004]
- 18.5 s-1 for ampicillin; Mycobacterium tuberculosis [Wang 2006]
- 18.5 s-1 for ampicillin (at 30°C); Mycobacterium tuberculosis [Wang 2006]
- 180 s-1 for cephaloridine; Pseudomonas aeruginosa [Samuelsen 2008b]
- 180 s-1 for cephalothin; Pseudomonas aeruginosa [Samuelsen 2008b]
- 1800 s-1 for cefalotin (R276S mutant, 25°C); Escherichia coli [Perez-Llarena 2008]
- 185 s-1 for cephalothin (37°C, pH 7.0); Shigella sonnei [Nagano 2009]
- 19 s-1 for 3-([N-[(2Z)-2-(2-amino-1,3-thiazol-4-yl)-2-(methoxyimino)acetyl]glycyl]oxy)benzoic acid (P99 beta-lactamase); Enterobacter cloacae [Kumar 2004]
- 19 s-1 for 3-[2-(2-aminothiazol-4-yl)2-(Z)-methoxyiminoacetylglycyl]oxybenzoic acid (pH 7.5, 25°C, strain P99); Enterobacter cloacae [Kumar 2004]
- 19 s-1 for ampicillin; Citrobacter freundii [Sekiguchi 2008]
- 19 s-1 for cephalothin; Escherichia coli [Brun 1994]
- 19 s-1 for Imipenem (pH 7.4, 22°C, wild-type enzyme); plasmid pBC [Papp-Wallace 2010]
- 190 s-1 for ampicillin; Pseudomonas aeruginosa [Marchiaro 2007, Samuelsen 2008b]
- 190 s-1 for ampicillin (pH not specified in the publication, 30°C, recombinant enzyme); Pseudomonas otitidis [Borgianni 2015]
- 190 s-1 for cefuroxime (beta-lactamases CTX-M-25); Escherichia coli [Munday 2004]

References:
[Vakulenko 1999] Vakulenko, S.B.; Taibi-Tronche, P.; Toth, M.; Massova, I.; Lerner, S.A.; Mobashery, S. Effects on substrate profile by mutational substitutions at position 164 and 179 of the class A TEMpUC19beta-lactamase from Escherichia coli (1999), J. Biol. Chem., 274, 23052-23060.
[Guo 1999] Guo, F.; Huynh, J.; Dmitrienko, G.I.; Viswanatha, T.; Clarke, A.J. The role of the non-conserved residue at position 104 of class A beta-lactamases in susceptibility to mechanism-based inhibitors (1999), Biochim. Biophys. Acta, 1431, 132-147.
[Lin 1998] Lin, S.; Thomas, M.; Shlaes, D.M.; Rudin, S.D.; Knox, J.R.; Anderson, V.; Bonomo, R.A. Kinetic analysis of an inhibitor-resistant variant of the OHIO-1 beta-lactamase, an SHV-family class A enzyme (1998), Biochem. J., 333, 395-400.
[Rossolini 1998] Rossolini, G.M.; Franceschini, N.; Riccio, M.L.; Mercuri, P.S.; Perilli, M.; Galleni, M.; Frere, J.M.; Amicosante,G. Characterisation and sequence of the Chryseobacterium (flavobacterium) meningosepticum carbapenemase: a new molecular class B beta-lactamase showing a broad substrate profile (1998), Biochem. J., 332, 145-152.
[Crowder 1998] Crowder, M.W.; Walsh, T.R.; Banovic, L.; Pettit, M.; Spencer, J. Overexpression, purification, and characterization of the cloned metallo-beta-lactamase L1 from Stenotrophomonas maltophilia (1998), Antimicrob. Agents Chemother., 42, 921-926.
[Peduzzi 1997] Peduzzi, J.; Farzaneh, S.; Reynaud, A.; Barthelemy, M.; Labia, R. Characterization and amino acid sequence analysis of a new oxyimino cephalosporin-hydrolysing class A beta-lactamase from Serratia fonticolc CUV (1997), Biochim. Biophys. Acta, 1341, 58-70.
[Toney 1997] Toney, J.H.; Wu, J.K.; Overbye, K.M.; Thompson, C.M.; Pompliano, D.L. High-yield expression, purification, and characterization of active, soluble Bacteroides fragilis metallo-beta-lactamase, CcrA (1997), Protein Expr. Purif., 9, 355-362.
[Feller 1997] Feller, G.; Zekhnini, Z.; Lamotte-Brasseur, J.; Gerday, C. Enzymes from cold-adapted microorganisms: the class C beta-lactamase from antarctic psychrophile Psychrobacter immobilis A5 (1997), Eur. J. Biochem., 244, 186-191.
[Mariotte-Boyer 1996] Mariotte-Boyer, S.; Nicolas-Chanoine, M.H.; Labia, R. A kinetic study of NMC-A beta-lactamase, an Ambler class A carbapenemase also hydrolysing cephamycins (1996), FEMS Microbiol. Lett., 143, 29-33.
[Walsh 1996] Walsh, T.R.; Gamblin, S.; Emery, D.; McGowan, A.P.; Bennett, P.M. Enzyme kinetics and biochemical analysis of ImiS, the metallo-beta-lactamase from Aeromonas sobria 163a (1996), J. Antimicrob. Chemother., 37, 423-431.
[Brun 1994] Brun, T.; Peduzzi, J.; Canica, M.M.; Gerard, P.; Nevot, P.; Barthelemy, M.; Labia, R. Characterization and amino acid sequence of IRT-4, a novel TEM-type enzyme with a decreased susceptibility to beta-lactamase inhibitors (1994), FEMS Microbiol. Lett., 120, 111-118.
[Eliasson 1992] Eliasson, I.; Kamme, C.; Vang, M.; Waley, S.G. Characterization of cell-bound papain-soluble beta-lactamases in BRO-1 and BRO-2 producing strains of Moraxella (Branhamella) catarrhalis and Moraxella nonliquefaciens (1992), Eur. J. Clin. Microbiol. Infect. Dis., 11, 313-321.
[Zygmunt 1992] Zygmunt, D.J.; Stratton, C.W.; Kernodle, D.S. Characterization of four beta-lactamases produced by Straphylococcus aureus (1992), Antimicrob. Agents Chemother., 36, 440-445.
[Lim 2001] Lim, D.; Sanschagrin, F.; Passmore, L.; De Castro, L.; Levesque, R.C.; Strynadka, N.C. Insights into the molecular basis for the carbenicillinase activity of PSE-4 beta-lactamase from crystallographic and kinetic studies (2001), Biochemistry, 40, 395-402.
[Kumar 2004] Kumar, S.; Adediran, S.A.; Nukaga, M.; Pratt, R.F. Kinetics of turnover of cefotaxime by the Enterobacter cloacae P99 and GCl beta-lactamases: two free enzyme forms of the P99 beta-lactamase detected by a combination of pre- and post-steady state kinetics (2004), Biochemistry, 43, 2664-2672.
[Garrity 2004] Garrity, J.D.; Carenbauer, A.L.; Herron, L.R.; Crowder, M.W. Metal binding Asp-120 in metallo-beta-lactamase L1 from Stenotrophomonas maltophilia plays a crucial role in catalysis (2004), J. Biol. Chem., 279, 920-927.
[Girlich 2004] Girlich, D.; Naas, T.; Nordmann, P. Biochemical characterization of the naturally occurring oxacillinase OXA-50 of Pseudomonas aeruginosa (2004), Antimicrob. Agents Chemother., 48, 2043-2048.
[Caporale 2004] Caporale, B.; Franceschini, N.; Perilli, M.; Segatore, B.; Rossolini, G.M.; Amicosante, G. Biochemical characterization of laboratory mutants of extended-spectrum beta-lactamase TEM-60 (2004), Antimicrob. Agents Chemother., 48, 3579-3582.
[Castanheira 2004] Castanheira, M.; Toleman, M.A.; Jones, R.N.; Schmidt, F.J.; Walsh, T.R. Molecular characterization of a beta-lactamase gene, blaGIM-1, encoding a new subclass of metallo-beta-lactamase (2004), Antimicrob. Agents Chemother., 48, 4654-4661.
[Docquier 2004] Docquier, J.D.; Lopizzo, T.; Liberatori, S.; Prenna, M.; Thaller, M.C.; Frere, J.M.; Rossolini, G.M. Biochemical characterization of the THIN-B metallo-beta-lactamase of Janthinobacterium lividum (2004), Antimicrob. Agents Chemother., 48, 4778-4783.
[Munday 2004] Munday, C.J.; Boyd, D.A.; Brenwald, N.; Miller, M.; Andrews, J.M.; Wise, R.; Mulvey, M.R.; Hawkey, P.M. Molecular and kinetic comparison of the novel extended-spectrum beta-lactamases CTX-M-25 and CTX-M-26 (2004), Antimicrob. Agents Chemother., 48, 4829-4834.
[Keith 2005] Keith, K.E.; Oyston, P.C.; Crossett, B.; Fairweather, N.F.; Titball, R.W.; Walsh, T.R.; Brown, K.A. Functional characterization of OXA-57, a class D beta-lactamase from Burkholderia pseudomallei (2005), Antimicrob. Agents Chemother., 49, 1639-1641.
[Poirel 2005a] Poirel, L.; Brinas, L.; Verlinde, A.; Ide, L.; Nordmann, P. BEL-1, a novel clavulanic acid-inhibited extended-spectrum beta-lactamase, and the class 1 integron In120 in Pseudomonas aeruginosa (2005), Antimicrob. Agents Chemother., 49, 3743-3748.
[Bauvois 2005] Bauvois, C.; Ibuka, A.S.; Celso, A.; Alba, J.; Ishii, Y.; Frere, J.M.; Galleni, M. Kinetic properties of four plasmid-mediated AmpC beta-lactamases (2005), Antimicrob. Agents Chemother., 49, 4240-4246.
[Gacar 2005] Gacar, G.G.; Midilli, K.; Kolayli, F.; Ergen, K.; Gundes, S.; Hosoglu, S.; Karadenizli, A.; Vahaboglu, H. Genetic and enzymatic properties of metallo-beta-lactamase VIM-5 from a clinical isolate of Enterobacter cloacae (2005), Antimicrob. Agents Chemother., 49, 4400-4403.
[Alba 2005] Alba, J.; Ishii, Y.; Thomson, K.; Moland, E.S.; Yamaguchi, K. Kinetics study of KPC-3, a plasmid-encoded class A carbapenem-hydrolyzing beta-lactamase (2005), Antimicrob. Agents Chemother., 49, 4760-4762.
[Wang 2006] Wang, F.; Cassidy, C.; Sacchettini, J.C. Crystal structure and activity studies of the Mycobacterium tuberculosis beta-lactamase reveal its critical role in resistance to beta-lactam antibiotics (2006), Antimicrob. Agents Chemother., 50, 2762-2771.
[Power 2006] Power, P.; Galleni, M.; Ayala, J.A.; Gutkind, G. Biochemical and molecular characterization of three new variants of AmpC beta-lactamases from Morganella morganii (2006), Antimicrob. Agents Chemother., 50, 962-967.
[Mammeri 2006] Mammeri, H.; Poirel, L.; Nazik, H.; Nordmann, P. Cloning and functional characterization of the ambler class C beta-lactamase of Yersinia ruckeri (2006), FEMS Microbiol. Lett., 257, 57-62.
[Yamaguchi 2005] Yamaguchi, Y.; Kuroki, T.; Yasuzawa, H.; Higashi, T.; Jin, W.; Kawanami, A.; Yamagata, Y.; Arakawa, Y.; Goto, M.; Kurosaki, H. Probing the role of Asp-120(81) of metallo-beta-lactamase (IMP-1) by site-directed mutagenesis, kinetic studies, and X-ray crystallography (2005), J. Biol. Chem., 280, 20824-20832.
[Garau 2005] Garau, G.; Bebrone, C.; Anne, C.; Galleni, M.; Frere, J.M.; Dideberg, O. A metallo-beta-lactamase enzyme in action: crystal structures of the monozinc carbapenemase CphA and its complex with biapenem (2005), J. Mol. Biol., 345, 785-795.
[Docquier 2003] Docquier, J.D.; Riccio, M.L.; Mugnaioli, C.; Luzzaro, F.; Endimiani, A.; Toniolo, A.; Amicosante, G.; Rossolini, G.M. IMP-12, a new plasmid-encoded metallo-beta-lactamase from a Pseudomonas putida clinical isolate. (2003), Antimicrob. Agents Chemother., 47, 1522-1528.
[Horsfall 2007] Horsfall, L.E.; Garau, G.; Lienard, B.M.; Dideberg, O.; Schofield, C.J.; Frere, J.M.; Galleni, M. Competitive inhibitors of the CphA metallo-beta-lactamase from Aeromonas hydrophila (2007), Antimicrob. Agents Chemother., 51, 2136-2142.
[Perilli 2006] Perilli, M.; Caporale, B.; Celenza, G.; Pellegrini, C.; Docquier, J.D.; Mezzatesta, M.; Rossolini, G.M.; Stefani, S.; Amicosante, G. Identification and characterization of a new metallo-beta-lactamase, IND-5, from a clinical isolate of Chryseobacterium indologenes (2006), Antimicrob. Agents Chemother., 51, 2988-2990.
[Girlich 2007] Girlich, D. ; Leclercq, R. ; Naas, T.; Nordmanni, P. Molecular and biochemical characterization of the chromosome-encoded class A beta-lactamase BCL-1 from Bacillus clausii (2007), Antimicrob. Agents Chemother., 51, 4009-4014.
[Fonseca 2007] Fonseca, F.; Sarmento, A.C.; Henriques, I.; Samyn, B.; van Beeumen, J.; Domingues,P.; Domingues, M.R.; Saavedra, M.J.; and Correia, A. Biochemical characterization of SFC-1, a class A carbapenem-hydrolyzing beta-lactamase (2007), Antimicrob. Agents Chemother., 51, 4512-4514.
[Meziane-Cherif 2008] Meziane-Cherif, D.; Lambert, T.; Dupechez, M.; Courvalin, P.; Galimand, M. Genetic and biochemical characterization of OXA-63, a new class D beta lactamase from Brachyspira pilosicoli BM4442 (2008), Antimicrob. Agents Chemother., 52, 1264-1268.
[Marchiaro 2007] Marchiaro, P.; Tomatis, P.E.; Mussi, M.A.; Pasteran, F.; Viale, A.M; Limansky, A.S.; Vila, A.J. Biochemical characterization of metallo-beta-lactamase VIM-11 from a Pseudomonas aeruginosa clinical strain (2007), Antimicrob. Agents Chemother., 52, 2250-2252.
[Hugonnet 2007] Hugonnet, J.E.; Blanchard, J.S. Irreversible inhibition of the Mycobacterium tuberculosis beta-lactamase by clavulanate (2007), Biochemistry, 46, 11998-12004.
[Michaux 2008] Michaux, C.; Massant, J.; Kerff, F.; Frere, J.M.; Docquier, J.D.; Vandenberghe, I.; Samyn, B.; Pierrard, A.; Feller, G.; Charlier, P.; Van Beeumen, J.; Wouters, J. Crystal structure of a cold-adapted class C beta-lactamase (2008), FEBS J., 275, 1687-1697.
[Ishii 2007] Ishii, Y.; Galleni, M.; Ma, L.; Frere, J.-M.; Yamaguchi, K. Biochemical characterisation of the CTX-M-14 beta-lactamase (2007), Int. J. Antimicrob. Agents, 29, 159-164.
[Juan 2008] Juan, C.; Beceiro, A.; Gutiérrez, O.; Albertí, S.; Garau, M.; Pérez, J.L.; Bou, G.; Oliver, A. Characterization of the new metallo-beta-lactamase VIM-13 and its integron-borne gene from a Pseudomonas aeruginosa clinical isolate in Spain (2008), Antimicrob. Agents Chemother., 52, 3589-3596.
[Koh 2008] Koh, T.H.; Yamaguchi, K.; Ishii, Y. Characterisation of the metallo-beta-lactamase VIM-6 and its genetic support (2008), Int. J. Antimicrob. Agents, 32, 446-449.
[Stoczko 2008] Stoczko, M.; Frere, J.; Rossolini, G.M.; Docquier, J. Functional diversity among metallo-beta -lactamases: characterization of the CAR-1 enzyme of Erwinia carotovora (2008), Antimicrob. Agents Chemother., 52, 2473-2479.
[Samuelsen 2008b] Samuelsen, O.; Castanheira, M.; Walsh, T.R.; Spencer, J. Kinetic characterization of VIM-7, a divergent member of the VIM metallo-beta -lactamase family (2008), Antimicrob. Agents Chemother., 52, 2905-2908.
[Sekiguchi 2008] Sekiguchi, J.; Morita, K.; Kitao, T.; Watanabe, N.; Okazaki, M.; Miyoshi-Akiyama, T.; Kanamori, M.; Kirikae, T. KHM-1, a novel plasmid-mediated metallo-beta -lactamase from a Citrobacter freundii clinical isolate (2008), Antimicrob. Agents Chemother., 52, 4194-4197.
[Mammeri 2009] Mammeri, H.; Galleni, M.; Nordmann, P. Role of the Ser-287-Asn replacement in the hydrolysis spectrum extension of AmpC beta -lactamases in Escherichia coli (2009), Antimicrob. Agents Chemother., 53, 323-326.
[Nagano 2009] Nagano, Y.; Nagano, N.; Wachino, J.; Ishikawa, K.; Arakawa, Y. Novel chimeric beta -lactamase CTX-M-64, a hybrid of CTX-M-15-like and CTX-M-14 beta -lactamases, found in a Shigella sonnei strain resistant to various oxyimino-cephalosporins, including ceftazidime (2009), Antimicrob. Agents Chemother., 53, 69-74.
[Poirel 2009] Poirel, L.; Rodriguez-Martinez, J.; Plesiat, P.; Nordmann, P. Naturally occurring class A beta -lactamases from the Burkholderia cepacia complex (2009), Antimicrob. Agents Chemother., 53, 876-882.
[Leonard 2008] Leonard, D.A.; Hujer, A.M.; Smith, B.A.; Schneider, K.D.; Bethel, C.R.; Hujer, K.M.; Bonomo, R.A. The role of OXA-1 beta -lactamase Asp66 in the stabilization of the active-site carbamate group and in substrate turnover (2008), Biochem. J., 410, 455-462.
[Bebrone 2008] Bebrone, C.; Anne, C.; Kerff, F.; Garau, G.; De Vriendt, K.; Lantin, R.; Devreese, B.; Van Beeumen, J.; Dideberg, O.; Frere, J.; Galleni, M. Mutational analysis of the zinc- and substrate-binding sites in the CphA metallo-beta -lactamase from Aeromonas hydrophila (2008), Biochem. J., 414, 151-159.
[Lejeune 2008] Lejeune, A.; Pain, R.H.; Charlier, P.; Frere, J.; Matagne, A. TEM-1 beta -lactamase folds in a nonhierarchical manner with transient non-native interactions involving the C-terminal region (2008), Biochemistry, 47, 1186-1193.
[Hu 2009a] Hu, Z.; Spadafora, L.J.; Hajdin, C.E.; Bennett, B.; Crowder, M.W. Structure and mechanism of copper- and nickel-substituted analogues of metallo-beta -lactamase L1 (2009), Biochemistry, 48, 2981-2989.
[Hu 2008c] Hu, Z.; Periyannan, G.; Bennett, B.; Crowder, M.W. Role of the Zn1 and Zn2 sites in Metallo-beta -lactamase L1 (2008), J. Am. Chem. Soc., 130, 14207-14216.
[Perez-Llarena 2008] Perez-Llarena, F.J.; Cartelle, M.; Mallo, S.; Beceiro, A.; Perez, A.; Villanueva, R.; Romero, A.; Bonnet, R.; Bou, G. Structure-function studies of arginine at position 276 in CTX-M beta -lactamases (2008), J. Antimicrob. Chemother., 61, 792-797.
[Drawz 2010] Drawz, S.M.; Bethel, C.R.; Doppalapudi, V.R.; Sheri, A.; Pagadala, S.R.; Hujer, A.M.; Skalweit, M.J.; Anderson, V.E.; Chen, S.G.; Buynak, J.D.; Bonomo, R.A. Penicillin sulfone inhibitors of class D beta-lactamases (2010), Antimicrob. Agents Chemother., 54, 1414-1424.
[De Luca 2010] De Luca, F.; Giraud-Morin, C.; Rossolini, G.M.; Docquier, J.D.; Fosse, T. Genetic and biochemical characterization of TRU-1, the endogenous class C beta-lactamase from Aeromonas enteropelogenes (2010), Antimicrob. Agents Chemother., 54, 1547-1554.
[Papp-Wallace 2010] Papp-Wallace, K.M.; Taracila, M.; Hornick, J.M.; Hujer, A.M.; Hujer, K.M.; Distler, A.M.; Endimiani, A.; Bonomo, R.A. Substrate selectivity and a novel role in inhibitor discrimination by residue 237 in the KPC-2 beta-lactamase (2010), Antimicrob. Agents Chemother., 54, 2867-2877.
[Baurin 2009] Baurin, S.; Vercheval, L.; Bouillenne, F.; Falzone, C.; Brans, A.; Jacquamet, L.; Ferrer, J.L.; Sauvage, E.; Dehareng, D.; Frere, J.M.; Charlier, P.; Galleni, M.; Kerff, F. Critical role of tryptophan 154 for the activity and stability of class D beta-lactamases (2009), Biochemistry, 48, 11252-11263.
[Drawz 2009] Drawz, S.M.; Bethel, C.R.; Hujer, K.M.; Hurless, K.N.; Distler, A.M.; Caselli, E.; Prati, F.; Bonomo, R.A. The role of a second-shell residue in modifying substrate and inhibitor interactions in the SHV beta-lactamase: a study of ambler position Asn276 (2009), Biochemistry, 48, 4557-4566.
[Ganta 2009] Ganta, S.R.; Perumal, S.; Pagadala, S.R.; Samuelsen, O.; Spencer, J.; Pratt, R.F.; Buynak, J.D. Approaches to the simultaneous inactivation of metallo- and serine-beta-lactamases (2009), Bioorg. Med. Chem. Lett., 19, 1618-1622.
[Docquier 2009] Docquier, J.D.; Calderone, V.; De Luca, F.; Benvenuti, M.; Giuliani, F.; Bellucci, L.; Tafi, A.; Nordmann, P.; Botta, M.; Rossolini, G.M.; Mangani, S. Crystal structure of the OXA-48 beta-lactamase reveals mechanistic diversity among class D carbapenemases (2009), Chem. Biol., 16, 540-547.
[Brown 2009] Brown, N.G.; Shanker, S.; Prasad, B.V.; Palzkill, T. Structural and biochemical evidence that a TEM-1 beta-lactamase N170G active site mutant acts via substrate-assisted catalysis (2009), J. Biol. Chem., 284, 33703-33712.
[De Wals 2009] De Wals, P.Y.; Doucet, N.; Pelletier, J.N. High tolerance to simultaneous active-site mutations in TEM-1 beta-lactamase: Distinct mutational paths provide more generalized beta-lactam recognition (2009), Protein Sci., 18, 147-160.
[Lassaux 2011] Lassaux, P.; Traore, D.A.; Loisel, E.; Favier, A.; Docquier, J.D.; Sohier, J.S.; Laurent, C.; Bebrone, C.; Frere, J.M.; Ferrer, J.L.; Galleni, M. Biochemical and structural characterization of the subclass B1 metallo-beta-lactamase VIM-4 (2011), Antimicrob. Agents Chemother., 55, 1248-1255.
[Borgianni 2011] Borgianni, L.; Prandi, S.; Salden, L.; Santella, G.; Hanson, N.D.; Rossolini, G.M.; Docquier, J.D. Genetic context and biochemical characterization of the IMP-18 metallo-beta-lactamase identified in a Pseudomonas aeruginosa isolate from the United States (2011), Antimicrob. Agents Chemother., 55, 140-145.
[Santella 2011] Santella, G.; Docquier, J.D.; Gutkind, G.; Rossolini, G.M.; Radice, M. Purification and biochemical characterization of IMP-13 metallo-beta-lactamase (2011), Antimicrob. Agents Chemother., 55, 399-401.
[Lee 2011] Lee, K.; Yum, J.H.; Yong, D.; Jeong, S.H.; Rossolini, G.M.; Docquier, J.D.; Chong, Y. Biochemical characterization of the TEM-107 extended-spectrum beta-lactamase in a Klebsiella pneumoniae isolate from South Korea (2011), Antimicrob. Agents Chemother., 55, 5930-5932.
[Bonnin 2012] Bonnin, R.A.; Ocampo-Sosa, A.A.; Poirel, L.; Guet-Revillet, H.; Nordmann, P. Biochemical and genetic characterization of carbapenem-hydrolyzing beta-lactamase OXA-229 from Acinetobacter bereziniae (2012), Antimicrob. Agents Chemother., 56, 3923-3927.
[Griffin 2011] Griffin, D.H.; Richmond, T.K.; Sanchez, C.; Moller, A.J.; Breece, R.M.; Tierney, D.L.; Bennett, B.; Crowder, M.W. Structural and kinetic studies on metallo-beta-lactamase IMP-1 (2011), Biochemistry, 50, 9125-9134.
[Mathieu 2010] Mathieu, V.; Fastrez, J.; Soumillion, P. Engineering allosteric regulation into the hinge region of a circularly permuted TEM-1 beta-lactamase (2010), Protein Eng. Des. Sel., 23, 699-709.
[Borgianni 2015] Borgianni, L.; De Luca, F.; Thaller, M.C.; Chong, Y.; Rossolini, G.M.; Docquier, J.D. Biochemical characterization of the POM-1 metallo-beta-lactamase from Pseudomonas otitidis (2015), Antimicrob. Agents Chemother., 59, 1755-1758.
[Makena 2015] Makena, A.; Brem, J.; Pfeffer, I.; Geffen, R.E.; Wilkins, S.E.; Tarhonskaya, H.; Flashman, E.; Phee, L.M.; Wareham, D.W.; Schofield, C.J. Biochemical characterization of New Delhi metallo-beta-lactamase variants reveals differences in protein stability (2015), J. Antimicrob. Chemother., 70, 463-469.
[Kristiansen 2015] Kristiansen, A.; Grgic, M.; Altermark, B.; Leiros, I. Properties and distribution of a metallo-beta-lactamase (ALI-1) from the fish pathogen Aliivibrio salmonicida LFI1238 (2015), J. Antimicrob. Chemother., 70, 766-772.
[Kumar 2018] Kumar, G.; Biswal, S.; Nathan, S.; Ghosh, A.S. Glutamate residues at positions 162 and 164 influence the beta-lactamase activity of SHV-14 obtained from Klebsiella pneumoniae (2018), FEMS Microbiol. Lett., 365, fnx259 .
[Bansal 2017] Bansal, A.; Kar, D.; Pandey, S.D.; Matcha, A.; Kumar, N.G.; Nathan, S.; Ghosh, A.S. A tyrosine residue along with a glutamic acid of the omega-like loop governs the beta-lactamase activity of MSMEG_4455 in Mycobacterium smegmatis (2017), Protein J., 36, 220-227 .